Lewis y antigen biosynthesis
KEGG network element N01673, Homo sapiens
Type: Reference

Definition:
TypeIIH -- FUT3/4/5/6/9 -> Ley

Steps:
1) TypeIIH (IV2Fuc-nLc4Cer) is converted or moved to Ley (III3, IV2Fuc-nLc4Cer) by FUT3/4/5/6/9 (FUT3, FUT4, FUT5, FUT6, FUT9).

Metabolites:
  IV2Fuc-nLc4Cer (G00055)
  III3,IV2Fuc-nLc4Cer (G00056)

Genes:
  FUT3; fucosyltransferase 3 (Lewis blood group) (GeneID 2525)
  FUT4; fucosyltransferase 4 (GeneID 2526)
  FUT5; fucosyltransferase 5 (GeneID 2527)
  FUT6; fucosyltransferase 6 (GeneID 2528)
  FUT9; fucosyltransferase 9 (GeneID 10690)

Network maps:
  Blood group carbohydrate antigen biosynthesis (nt06035)

Pathways:
  Glycosphingolipid biosynthesis - lacto and neolacto series (hsa00601)
